Reaction: (9Z,12Z)-hexadecadienyl-CoA + diphosphate + AMP = (9Z,12Z)-hexadecadienoate + ATP + CoA
Not balanced or not checked.

The same reaction in each source database:
- BiGG: AMP C10H12N5O7P + Diphosphate + (9Z,12Z)-hexadecadienyl-CoA = ATP C10H12N5O13P3 + Coenzyme A + (9Z,12Z)-hexadecadienoate

Names: Long-chain acyl-CoA synthetase (16:2(9Z,12Z))

Source identifiers: BiGG FACOAL_162_9Z12Z_c
MetaNetX MNXR157268
